MS4A1 (Homo sapiens): relations recorded in Comparative Toxicogenomics Database

MS4A1 is affected by 17beta-estradiol [PMID 22217510]; Zinc deficiency [PMID 22171008]; aflatoxin B1 [PMID 27153756]; benzo[a]pyrene [PMID 27901495]; capecitabine [PMID 36183961]; curcumin [PMID 17198877, 18421014]; diuron [PMID 35967413]; formaldehyde [PMID 23649840]; hydroxychloroquine [PMID 28863153]; methotrexate [PMID 28863153]; methyl methanesulfonate [PMID 23649840]; nickel atom [PMID 24768652, 25583101]; norethisterone acetate [PMID 22217510]; sodium arsenite [PMID 29319823]; sulfasalazine [PMID 28863153].